Organism: Bacillus subtilis 168
Source: SubtiWiki

Genes in order:
1. rhgR (BSU_07010): transcriptional activator of the rhamnogalacturonan operon
2. yesT (BSU_07020): rhamnogalacturonan esterase
3. yesU (BSU_07030): unknown
4. yesV (BSU_07040): unknown
5. yesW (BSU_07050): rhamnogalacturonan lyase, generates oligosaccharides
6. yesX (BSU_07060): rhamnogalacturonan lyase, degrades oligo- to disaccharides
7. yesY (BSU_07070): unknown
8. yesZ (BSU_07080): beta-galactosidase

Repressed by: ccpA
Activated by: rhgL, rhgR
Sigma factor: sigA

Operon: rhgR to yesZ operon
